Organism: Diaporthe sp. SYSU-MS4722

Genes, in cluster order
- diaF (XCO35503.1): thioesterase DiaF
- diaG (XCO35502.1): polyketide synthase DiaG

References: PMID 39742673

The cluster makes clavatol (FunBGCs FBGC00773).